PEX26: innate immunity interactions
Curated in InnateDB. Organism: Homo sapiens.

- PEX26 interacts with SUFU (physical association). pull down, T cell, embryonic kidney cell line, PMID 16189514; affinity chromatography technology, PMID 16189514